Pathway figure: Part of IL-27 signaling pathways in obesity and other related metabolic diseases
Paper: Revisiting the role of IL-27 in obesity-related metabolic diseases: safeguard or perturbation?. Jinyang An, et al. Front Immunol. 2024;15(NA). PMC11792170, F2
Possible Homo sapiens genes, matched automatically to the figure's text: CD4, STAT3, MTOR, APC, UCP1, JAK2, ABCA1

Caption: Part of IL-27 signaling pathways in obesity and other related metabolic diseases. IL-27 can promote the expression of thermogenic factor UCP1 by activating the p38MAPK-PGC-1α signaling pathway, depleting energy, reducing lipid accumulation, and inhibiting the occurrence of obesity. IL-27 can inhibit the activation of APC and T lymphocytes, reduce inflammatory factors, and inhibit the occurrence of diabetes. However, IL-27 can also affect the differentiation balance of CD4+ T lymphocytes, increase the maturation of Th1 pro-inflammatory cells, and promote the accumulation of CD8+ T lymphocytes, which can destroy islet β cells and promote the occurrence of diabetes. IL-27 can activate the JAK2/STAT3 signaling pathway in monocyte-macrophages, up-regulate the expression of ABCA1 protein, reduce the number of foam cells, and inhibit atherosclerosis. IL-27 can also activate STAT3 signaling pathway, reduce cellular reactive oxygen species level, reduce myocardial cell damage, and inhibit atherosclerosis. IL-27 can inhibit the excessive activation of CD4+ T lymphocytes, Th17 cells and chemokines, thereby inhibiting renal tubulointerstitial fibrosis and preventing the occurrence of secondary hypertension. IL-27 can activate STAT3 signaling pathway, reduce the levels of inflammatory molecules TNF-α and IL-1β, and increase the secretion of anti-inflammatory factor IL-10, thereby reducing the degree of nerve cell damage and the volume of cerebral infarction. IL-27 can activate STAT3-mTOR signaling, promote the synthesis and secretion of intestinal GLP-1, and alleviate IR. IL-27 can activate CD4+ and CD8+ cells in the intestinal intraepithelial lymphocyte population to provide an immune barrier to the intestine, and inhibit the differentiation of Th17 cells to reduce intestinal inflammation
